Phosphatase: DUSP1 (dual specificity phosphatase 1)
Species: Homo sapiens
Database: DEPOD

Protein substrates and sites (5):
- MAPK1 (mitogen-activated protein kinase 1): Thr-185, Tyr-187 HTGFLtEYVAT, GFLTEyVATRW (in vitro and in vivo); PMID 8221888, 7939666
- MAPK14 (mitogen-activated protein kinase 14): (in vitro and in vivo); PMID 19741200, 9202001
- MAPK3 (mitogen-activated protein kinase 3): (in vitro and in vivo); PMID 20858750, 14695202, 12676937
- MAPK8 (mitogen-activated protein kinase 8): (in vitro and in vivo); PMID 9202001
- MAPK9 (mitogen-activated protein kinase 9): (in vivo); PMID 8626452
